# Jionoside B1
KEGG compound C10473

Properties:
  Formula: C37H50O20
  Exact mass: 814.2895
  Mol weight: 814.78

Cross-references:
  CAS: 120406-37-3
  PubChem: 12656
  KNApSAcK: C00002754
  NIKKAJI: J2.773.242I
